MNXR146001: L-Phenylalanine:tRNA(Ala) ligase (AMP-forming)

Reaction: diphosphate (MNXM11) + AMP (MNXM728294) + L-Phenylalanyl-tRNA(Phe) (MNXM741197) = ATP (MNXM3) + L-phenylalanine (MNXM741664) + a tRNAPhe (MNXM90753)
Not balanced or not checked.
EC numbers: 6.1.1.20 (phenylalanine--tRNA ligase)

The same reaction in each source database:
- ModelSEED rxn06444 (L-Phenylalanine:tRNA(Ala) ligase (AMP-forming); Phenylalanyl-tRNA synthetase; R03660; phenylalanine--trna ligase): ATP + L-Phenylalanine + tRNA(Phe) = PPi + AMP + H+ + L-Phenylalanyl-tRNA(Phe)
- ModelSEED rxn30163 (Phenylalanyl-tRNA synthetase, mitochondrial; L-Phenylalanine:tRNA(Ala) ligase (AMP-forming); MSF1; Phenylalanyl-tRNA synthetase; phenylalanine--trna ligase): ATP + L-Phenylalanine + tRNA(Phe) = PPi + AMP + H+ + L-Phenylalanyl-tRNA(Phe)
